guanylylpyridinol adelylase
Rhea reaction RHEA:85487

Enzyme classification: EC 2.7.7.110, guanylylpyridinol adelylase
Equation: guanylylpyridinol + ATP + H(+) = guanylylpyridinol-AMP + diphosphate
Left side:
- guanylylpyridinol [guanylylpyridinol(2−)]: CHEBI:234382; formula C19H21N6O11P, charge -2; SMILES Cc1c(O)nc(CC(=O)[O-])c(C)c1OP(=O)([O-])OC[C@H]1O[C@@H](n2cnc3c(=O)[nH]c(N)nc32)[C@H](O)[C@@H]1O
- ATP [ATP(4−)]: CHEBI:30616; formula C10H12N5O13P3, charge -4; SMILES Nc1ncnc2c1ncn2[C@@H]1O[C@H](COP(=O)([O-])OP(=O)([O-])OP(=O)([O-])[O-])[C@@H](O)[C@H]1O
- H(+) [hydron]: CHEBI:15378; formula H, charge 1; SMILES [H+]
Right side:
- guanylylpyridinol-AMP [guanylylpyridinol adenylate(2−)]: CHEBI:234400; formula C29H33N11O17P2, charge -2; SMILES Cc1c(O)nc(CC(=O)OP(=O)([O-])OC[C@H]2O[C@@H](n3cnc4c(N)ncnc43)[C@H](O)[C@@H]2O)c(C)c1OP(=O)([O-])OC[C@H]1O[C@@H](n2cnc3c(=O)[nH]c(N)nc32)[C@H](O)[C@@H]1O
- diphosphate [diphosphate(3−)]: CHEBI:33019; formula HO7P2, charge -3; SMILES O=P([O-])([O-])OP(=O)([O-])O
Reaction SMILES (left to right): CC1=C(O)N=C(CC(=O)[O-])C(C)=C1OP(=O)([O-])OC[C@H]1O[C@@H](N2/C=N\C3=C2N=C(N)NC3=O)[C@H](O)[C@@H]1O.NC1=NC=NC2=C1N=CN2[C@@H]1O[C@H](COP(=O)([O-])OP(=O)([O-])OP(=O)([O-])[O-])[C@@H](O)[C@H]1O.[H+]>>CC1=C(O)N=C(CC(=O)OP(=O)([O-])OC[C@H]2O[C@@H](N3/C=N\C4=C3N=CN=C4N)[C@H](O)[C@@H]2O)C(C)=C1OP(=O)([O-])OC[C@H]1O[C@@H](N2/C=N\C3=C2N=C(N)NC3=O)[C@H](O)[C@@H]1O.O=P([O-])([O-])OP(=O)([O-])O
Status: approved, chemically balanced.
Gene Ontology function: GO:0160301 guanylylpyridinol adenylase activity
Cross-references: MetaCyc RXN-25022; KEGG R13520

Enzymes curated in Swiss-Prot (2 proteins, 2 organisms):
- Methanothermobacter marburgensis (strain ATCC BAA-927 / DSM 2133 / JCM 14651 / NBRC 100331 / OCM 82 / Marburg) (Methanobacterium thermoautotrophicum): hcgE, Guanylylpyridinol adenylase HcgE (D9PY12; physiological direction left-to-right; experimental; PMID:25882909)
- Methanocaldococcus jannaschii (strain ATCC 43067 / DSM 2661 / JAL-1 / JCM 10045 / NBRC 100440) (Methanococcus jannaschii): hcgE, Guanylylpyridinol adenylase HcgE (Q58104; physiological direction left-to-right; by similarity)

Literature: PMID:25882909
